Modeling Cancer Progression via Pathway Dependencies
Modeling Cancer Progression via Pathway Dependencies. Elena J Edelman, et al. PLoS Comput Biol. 2008 Feb;4(2):e28. PMC2242820, F5

An association graph of (A) the top 10 gene sets in the (n ↦ p} transition and (B) the gene sets with p < 0.05 for the (n ↦ p} transition. The red lines indicate a positive dependence while the blue lines indicate a negative dependence. Distances between gene sets reflect the strength of dependencies. See for full pathway names.
